AMP biosynthesis via de novo pathway in Cytophaga hutchinsonii (strain ATCC 33406 / DSM 1761 / CIP 103989 / NBRC 15051 / NCIMB 9469 / D465)

Class: Purine metabolism

Sub-pathway: AMP from IMP
Step 1 of 2: Adenylosuccinate synthetase, gene purA (CHU_1701), UniProt Q11UE6, EC 6.3.4.4
  IMP + L-aspartate + GTP = N(6)-(1,2-dicarboxyethyl)-AMP + GDP + phosphate + 2 H(+) [RHEA:15753]
  Cofactors: Mg(2+)
  Location: Cytoplasm
  Evidence for the pathway: by sequence model
